# CNR1, cannabinoid receptor 1 (brain) (Homo sapiens)

Lipid-related gene in the LIPID MAPS Proteome Database (LMP003587). Gene ID 1268. UniProt P21554.

Synonyms: CANN6; CB-R; CB1; CB1A; CB1K5; CB1R; CNR
Alternate names: cannabinoid receptor 1; central cannabinoid receptor
Map Location: 6q14-q15
Summary: This gene encodes one of two cannabinoid receptors. The cannabinoids, principally delta-9-tetrahydrocannabinol and synthetic analogs, are psychoactive ingredients of marijuana. The cannabinoid receptors are members of the guanine-nucleotide-binding protein (G-protein) coupled receptor family, which inhibit adenylate cyclase activity in a dose-dependent, stereoselective and pertussis toxin-sensitive manner. The two receptors have been found to be involved in the cannabinoid-induced CNS effects (including alterations in mood and cognition) experienced by users of marijuana. Multiple transcript variants encoding two different protein isoforms have been described for this gene. [provided by RefSeq, May 2009]
Function: Involved in cannabinoid-induced CNS effects. Acts by inhibiting adenylate cyclase. Could be a receptor for anandamide. Inhibits L-type Ca(2+) channel current. Isoform 2 and isoform 3 have altered ligand binding.
Ptm: Palmitoylation at Cys-415 is important for recruitment at both plasma membrane and lipid rafts.
Similarity: Belongs to the G-protein coupled receptor 1 family.
Subcellular Location: Cell membrane; Multi-pass membrane protein.
Subunit: Interacts (via C-terminus) with CNRIP1.
Tissue Specificity: Widely expressed.
KEGG pathways: Rap1 signaling pathway; Retrograde endocannabinoid signaling
GO function: cannabinoid receptor activity (IDA); drug binding (IEA)
GO process: adenylate cyclase-modulating G-protein coupled receptor signaling pathway (IDA); aging (IEA); glucose homeostasis (IEA); G-protein coupled receptor signaling pathway, coupled to cyclic nucleotide second messenger (TAS); maternal process involved in female pregnancy (IEA); memory (IEA); negative regulation of action potential (IEA); negative regulation of blood pressure (IEA); negative regulation of dopamine secretion (IEA); negative regulation of fatty acid beta-oxidation (IEA); negative regulation of mast cell activation (IEA); negative regulation of nitric-oxide synthase activity (IEA); positive regulation of acute inflammatory response to antigenic stimulus (IEA); positive regulation of apoptotic process (IEA); positive regulation of blood pressure (IEA); positive regulation of fever generation (IEA); positive regulation of neuron projection development (IEA); regulation of feeding behavior (IEA); regulation of insulin secretion (IEA); regulation of penile erection (IEA); regulation of synaptic transmission, GABAergic (IEA); regulation of synaptic transmission, glutamatergic (IEA); response to cocaine (IEA); response to ethanol (IEA); response to lipopolysaccharide (IEA); response to morphine (IEA); response to nicotine (IEA); response to nutrient (IEA); sensory perception of pain (IEA); spermatogenesis (IEA)
GO component: integral component of plasma membrane (TAS); plasma membrane (TAS)
Domains: Cannabinoid receptor family; Cannabinoid receptor type 1; G protein-coupled receptor, rhodopsin-like; GPCR, rhodopsin-like, 7TM